One lipid class (a kind of 2-acylglycero-3-phosphoethanolamine), from SwissLipids.
SMILES: [NH3+]CCOP([O-])(=O)OC[C@@H](CO)OC([*])=O

This is 2-acyl-sn-glycero-3-phosphoethanolamine.